Reaction: O2 + 4-Hydroxy-3-methoxy-benzenemethanol <-> H2O2 + 4-Hydroxy-3-methoxy-benzaldehyde (SABIO-RK)

Penicillium simplicissimum: vanillyl-alcohol oxidase (EC 1.1.3.38), VAOA (P56216). Source: Laboratory-evolved vanillyl-alcohol oxidase produces natural vanillin (PMID 15169773).
  O2 + 4-Hydroxy-3-methoxy-benzenemethanol => H2O2 + 4-Hydroxy-3-methoxy-benzaldehyde; recombinant; pH 7.5, 25 °C; concentration(unknown compound) 5e-08 to 1e-06 M, kcat 1.6 s^-1, Km(4-Hydroxy-3-methoxy-benzenemethanol) 7.5e-05 M
  O2 + 4-Hydroxy-3-methoxy-benzenemethanol => H2O2 + 4-Hydroxy-3-methoxy-benzaldehyde
  4-Hydroxy-3-methoxy-benzenemethanol + O2 => H2O2 + 4-Hydroxy-3-methoxy-benzaldehyde
  4-Hydroxy-3-methoxy-benzenemethanol + O2 => 4-Hydroxy-3-methoxy-benzaldehyde + H2O2
  4-Hydroxy-3-methoxy-benzenemethanol + O2 => 4-Hydroxy-3-methoxy-benzaldehyde + H2O2; recombinant; pH 10, 25 °C; Km(4-Hydroxy-3-methoxy-benzenemethanol) 0.000189 M, kcat 2.4 s^-1, concentration(unknown compound) 5e-08 to 1e-06 M
  O2 + 4-Hydroxy-3-methoxy-benzenemethanol => 4-Hydroxy-3-methoxy-benzaldehyde + H2O2